Extracellular Vesicles in Sickle Cell Disease: Plasma Concentration, Blood Cell Types Origin Distribution and Biological Properties
Extracellular Vesicles in Sickle Cell Disease: Plasma Concentration, Blood Cell Types Origin Distribution and Biological Properties. Elie Nader, et al. Front Med (Lausanne). 2021;8:728693. PMC8417591, F2

Biological properties and pathophysiological consequences of extracellular vesicles in sickle cell disease. Extracellular vesicles (EVs) partly cause the hypercoagulant and prothrombotic state known in sickle cell disease (SCD). m/lEVs generated in vitro from stimulated monocytes, RBCs or platelets are able to trigger thrombin generation through TF-dependent and TF-independent mechanisms. Intrinsic coagulation pathway activation by RBC- and platelet-derived m/lEVs relies on the exposure of phosphatidylserine at their outer membrane leaflet. EVs also contribute to the inflammatory state of SCD patients. m/lEVs produced in vitro from sickle RBCs can be internalized by monocytes leading to the secretion of several proinflammatory cytokines and can increase the adhesion of monocytes to the endothelium. m/lEVs generated in vitro by sickle RBCs have been shown to promote renal vaso-occlusion in sickle cell mice and to induce endothelial cell apoptosis and ROS production. The high level of PS exposed at the surface of these vesicles, as well as their content in heme, could play a role in their deleterious effects on the vascular function. RBC-m/lEVs directly isolated from SCD patients' blood samples, promote the expression of adhesion molecules (ICAM-1, E-Selectin) and the production of pro-inflammatory cytokines by cultured endothelial cells. The endothelial activation mediated by these EVs involves the TLR4 signaling pathway. These proinflammatory properties are considerably reduced for m/lEVs obtained from patients treated with HU, which exhibit low PS externalization. In contrast, m/lEVs collected from patients during vaso-occlusive crisis exhibit high PS exposure and have deleterious effects on endothelial cells. RBC-m/lEVs could decrease NO bioavailability through their scavenging effects. In addition, both externalized PS and heme exposed by RBC-derived m/lEVs obtained using a calcium ionophore, have been shown to activate complement system on endothelial cell membranes. In humanized SCD mice, the stimulation of platelets leads to the release of sEVs highly loaded with IL-1β and caspase-1, which bind to neutrophils and promote platelet-neutrophil aggregation. VOC, vaso-occlusive crisis; NO, nitric oxide; ROS, reactive oxygen species; HU, hydroxyurea; PS, phosphatidylserine; TF, tissue factor; TLR4, toll like receptor 4; Casp.1, caspase 1; PLT, platelets; RBC, red blood cells.

Text mining of the figure suggests these Homo sapiens genes: TF, TLR4, NLRP3, ICAM1, VCAM1, CASP1
Text mining of the figure suggests these Mus musculus genes: Tlr4, Nlrp3, Casp1
